Kinetic measurements of one enzymatic reaction
Mus musculus: 3(or 17)alpha-hydroxysteroid dehydrogenase (EC 1.1.1.209), Akr1c21 (Q91WR5). Source: Characterization of two isoforms of mouse 3(17)alpha-hydroxysteroid dehydrogenases of the aldo-keto reductase family (PMID 15577209).
  forward direction; tissue kidney; rate law Michaelis-Menten; recombinant; pH 7, 25 °C; kcat/Km(Androst-5-ene-3beta,17alpha-diol) 3.333e+04 M^-1 s^-1, kcat 0.06167 s^-1, concentration(NADP+) 0.00025 M, Km(Androst-5-ene-3beta,17alpha-diol) 2.1e-06 M
  forward direction; tissue kidney; rate law Michaelis-Menten; recombinant; pH 7, 25 °C; Km(Androst-5-ene-3beta,17alpha-diol) 2.6e-06 M, kcat 0.085 s^-1, concentration(NADP+) 0.00025 M, kcat/Km(Androst-5-ene-3beta,17alpha-diol) 3.333e+04 M^-1 s^-1

Reaction: NADP+ + Androst-5-ene-3beta,17alpha-diol <-> H+ + NADPH + Androst-5-ene-3beta-ol-17-one (SABIO-RK)
MetaNetX Reaction: MNXR131724